Kinetic measurements of one enzymatic reaction
Escherichia coli: N-acetylneuraminate lyase (EC 4.1.3.3), nanA (P0A6L4). Source: Directed evolution of D-sialic acid aldolase to L-3-deoxy-manno-2-octulosonic acid (L-KDO) aldolase (PMID 15967977).
  - forward direction; rate law Michaelis-Menten; recombinant; pH 7.5, 25 °C; kcat/Km(N-Acetyl-D-neuraminate) 4040 M^-1 s^-1, kcat 10.5 ± 1.8 s^-1, Km(N-Acetyl-D-neuraminate) 0.0026 ± 0.0002 M
  - forward direction

Reaction: N-Acetyl-D-neuraminate <-> Pyruvate + N-Acetyl-D-mannosamine (SABIO-RK)
MetaNetX Reaction: MNXR152789